The PI3K/Akt signaling cascade and targeted therapeutic interventions in pancreatic cancer
Phosphoinositide 3-Kinase Signaling Pathway in Pancreatic Ductal Adenocarcinoma Progression, Pathogenesis, and Therapeutics. Divya Murthy, et al. Front Physiol. 2018;9:335. PMC5893816, Figure 1

Schematic representation of the PI3K/Akt signaling cascade and targeted therapeutic interventions in pancreatic cancer.
